CKAP4: pathway-derived functional interactions
Reactome functional interaction network. Organism: Homo sapiens.

- CKAP4 acts on and is acted on by [activation, catalysis, same complex, shared input] FAM20C.
- CKAP4 is acted on by [activation] FAM20A.
- CKAP4 is acted on by [catalysis] ZDHHC2.
- CKAP4 is functionally linked, without direction, to [same complex, shared input] SFTA3, SFTPA1, SFTPA2.